Organism: Macrococcoides caseolyticum (strain JCSC5402) (Macrococcus caseolyticus)

Sub-pathway: N-formimidoyl-L-glutamate from L-histidine
Step 1 of 3: Histidine ammonia-lyase, gene hutH (MCCL_1401), UniProt B9E7E0, EC 4.3.1.3
  L-histidine = trans-urocanate + NH4(+) [RHEA:21232]
  Location: Cytoplasm
  Evidence for the pathway: by sequence model

Sub-pathway: L-glutamate from N-formimidoyl-L-glutamate (hydrolase route)
Step 1 of 1: Formimidoylglutamase, gene hutG (MCCL_1459), UniProt B9E7J8, EC 3.5.3.8
  N-formimidoyl-L-glutamate + H2O = formamide + L-glutamate [RHEA:22492]
  Cofactors: Mn(2+)
  Function: Catalyzes the conversion of N-formimidoyl-L-glutamate to L-glutamate and formamide.
  Evidence for the pathway: by sequence model

Pathway: L-histidine degradation into L-glutamate (amino-acid degradation) in Macrococcoides caseolyticum (strain JCSC5402) (Macrococcus caseolyticus).
